Organism: Bacillus cereus (strain ATCC 10987 / NRS 248)

Sub-pathway: dimethylallyl diphosphate from (2E)-4-hydroxy-3-methylbutenyl diphosphate
Step 1 of 1: 4-hydroxy-3-methylbut-2-enyl diphosphate reductase, gene ispH (BCE_4368), UniProt Q730P8, EC 1.17.7.4
  isopentenyl diphosphate + 2 oxidized [2Fe-2S]-[ferredoxin] + H2O = (2E)-4-hydroxy-3-methylbut-2-enyl diphosphate + 2 reduced [2Fe-2S]-[ferredoxin] + 2 H(+) [RHEA:24488]
  dimethylallyl diphosphate + 2 oxidized [2Fe-2S]-[ferredoxin] + H2O = (2E)-4-hydroxy-3-methylbut-2-enyl diphosphate + 2 reduced [2Fe-2S]-[ferredoxin] + 2 H(+) [RHEA:24825]
  Cofactors: [4Fe-4S] cluster
  Function: Catalyzes the conversion of 1-hydroxy-2-methyl-2-(E)-butenyl 4-diphosphate (HMBPP) into a mixture of isopentenyl diphosphate (IPP) and dimethylallyl diphosphate (DMAPP). Acts in the terminal step of the DOXP/MEP pathway for isoprenoid precursor biosynthesis.
  Evidence for the pathway: by sequence model

Pathway: dimethylallyl diphosphate biosynthesis (isoprenoid biosynthesis) in Bacillus cereus (strain ATCC 10987 / NRS 248).
